A biosynthetic gene cluster
Organism: Neonectria sp. DH2 (NCBI taxon 1735992)
Biosynthetic class: NRPS, Type I; PKS
Locus: RQWH01000002.1, positions 1095186-1116947
Annotation: completeness unknown, quality questionable.

Genes, in cluster order
- iliE (458 aa, - strand). predicted role: biosynthetic, additional
- iliA (4036 aa, - strand). predicted role: biosynthetic; domain order PKS_KS(Iterative-KS) - PKS_AT - PKS_DH - cMT - PKS_KR - PKS_PP - Condensation_LCL - AMP-binding - PP-binding - TD
- iliB (381 aa, + strand). predicted role: biosynthetic, additional; domain order PKS_ER
- iliD (244 aa, - strand). predicted role: biosynthetic, additional; domains PCMT
- iliC (451 aa, + strand). predicted role: biosynthetic, additional; domains p450

Assembly line
Module Unk01 on iliA (NRPS type1): adenylation selecting tyrosine [Structure-based inference]

References: PMID 31216742, doi:10.3390/molecules24122267

This cluster makes ilicicolin H, ilicicolin J, 8-epi-ilicicolin H (MIBiG BGC0002035).

Compounds
- ilicicolin H: C27H31NO4, 433.2253 Da; SMILES C/C=C/[C@@H]1[C@H]2C[C@H](CC[C@@H]2C(=C[C@H]1C(=O)C3=C(C(=CNC3=O)C4=CC=C(C=C4)O)O)C)C; bioactivity: antifungal at 6.3 µg/mL; database ids pubchem:54704283
- ilicicolin J: SMILES [H][C@]12CC[C@H](C)C[C@]1([H])C(\C=C\C)=C(C=C2C)C(=O)C1=C(O)C(=CNC1=O)C1=CC=C(O)C=C1; bioactivity: antifungal at 6.3 µg/mL
- 8-epi-ilicicolin H: SMILES [H][C@]12C[C@@H](C)CC[C@]1([H])C(C)=C[C@@H](C2\C=C\C)C(=O)C1=C(O)C(=CNC1=O)C1=CC=C(O)C=C1